S-adenosyl-L-methionine biosynthesis in Akkermansia muciniphila (strain ATCC BAA-835 / DSM 22959 / JCM 33894 / BCRC 81048 / CCUG 64013 / CIP 107961 / Muc)

Class: Amino-acid biosynthesis

Sub-pathway: S-adenosyl-L-methionine from L-methionine
Step 1 of 1: S-adenosylmethionine synthase, gene metK (Amuc_1068), UniProt B2UR09, EC 2.5.1.6
  L-methionine + ATP + H2O = S-adenosyl-L-methionine + phosphate + diphosphate [RHEA:21080]
  Cofactors: Mg(2+), K(+)
  Location: Cytoplasm
  Evidence for the pathway: by sequence model
